Organism: Anoxybacillus flavithermus (strain DSM 21510 / WK1)

Member: 7-cyano-7-deazaguanine synthase, gene queC (Aflv_1971), UniProt B7GLA4, EC 6.3.4.20
  7-carboxy-7-carbaguanine + NH4(+) + 2 ATP => 7-cyano-7-carbaguanine + 2 AMP + 2 diphosphate + 2 H(+) [RHEA:27982]
  7-carboxy-7-carbaguanine + ATP + H(+) => 7-carboxyadenylyl-7-carbaguanine + diphosphate [RHEA:85175]
  7-carboxyadenylyl-7-carbaguanine + NH4(+) => 7-amido-7-carbaguanine + AMP + 2 H(+) [RHEA:85179]
  7-amido-7-carbaguanine + ATP => 7-iminomethyladenylyl-7-carbaguanine + diphosphate [RHEA:85183]
  7-iminomethyladenylyl-7-carbaguanine => 7-cyano-7-carbaguanine + AMP + H(+) [RHEA:85187]
  Cofactors: Zn(2+)
  Function: Catalyzes the ATP-dependent conversion of 7-carboxy-7-deazaguanine (CDG) to 7-cyano-7-deazaguanine (preQ(0)).
  Evidence for the pathway: by sequence model

Pathway: 7-cyano-7-deazaguanine biosynthesis (purine metabolism) in Anoxybacillus flavithermus (strain DSM 21510 / WK1).
